Organisms with evidence: Hydrogenobacter thermophilus, Mycobacterium tuberculosis H37Rv, Escherichia coli str. K-12 substr. MG1655, Saccharomyces cerevisiae, Arabidopsis thaliana, Homo sapiens, Aspergillus terreus, Salmonella enterica subsp. enterica serovar Typhimurium, Methylorubrum extorquens AM1, Medicago sativa, Sus scrofa, Mytilus trossulus, Triticum aestivum, Helicobacter pylori 26695, Ascaris suum, Trypanosoma brucei, Trichomonas vaginalis, Advenella mimigardefordensis DPN7, Sulfurisphaera tokodaii str. 7, Methanococcus maripaludis, Methanothermobacter thermautotrophicus str. Delta H, Thermotoga maritima, Clostridium acetobutylicum, Pyrococcus furiosus, Chlamydomonas reinhardtii
Source: MetaCyc
The source copy stores no step order; order and directions below are inferred from shared metabolites.

Reaction steps:
1. ATP + 2-oxoglutarate + CO2 + H2O => oxalosuccinate + ADP + phosphate + 2 H+ (EC 6.4.1.7)
   enzyme: 2-oxoglutarate carboxylase, gene not recorded (protein 2-oxoglutarate carboxylase small subunit + 2-oxoglutarate carboxylase large subunit); cofactors: biotin; activated by Mg2+ (allosteric)
   enzyme: 2-oxoglutarate carboxylase [Hydrogenobacter thermophilus], encoded by cfiB, cfiA
2. oxalosuccinate + NADH + H+ => D-threo-isocitrate + NAD+ (EC 1.1.1.-)
   enzyme: oxalosuccinate reductase [Hydrogenobacter thermophilus], encoded by icd (Q76LM6); inhibited by NADH
3. D-threo-isocitrate <=> cis-aconitate + H2O (EC 4.2.1.3)
   enzyme: D-threo-isocitrate hydro-lyase (cis-aconitate-forming) [Mycobacterium tuberculosis], encoded by acn (Rv1475c)
   enzyme: D-threo-isocitrate hydro-lyase (cis-aconitate-forming) [Escherichia coli], encoded by acnA (b1276); cofactors: a [4Fe-4S] iron-sulfur cluster; located in cytosol
   enzyme: aconitate hydratase [Saccharomyces cerevisiae], encoded by ACO1 (YLR304C)
   enzyme: D-threo-isocitrate hydro-lyase [Escherichia coli], encoded by acnB (b0118); cofactors: a [4Fe-4S] iron-sulfur cluster; located in cytosol
   enzyme: aconitase [Arabidopsis thaliana], encoded by ACO1 (At4g35830)
   enzyme: aconitate hydratase [Homo sapiens], encoded by ACO1 (P21399); located in cytosol
   enzyme: D-threo-isocitrate hydro-lyase (cis-aconitate-forming), gene not recorded (protein aconitase)
   enzyme: aconitate hydratase [Homo sapiens], encoded by ACO2 (Q99798); located in mitochondrial lumen
4. cis-aconitate + H2O <=> citrate (EC 4.2.1.3)
   enzyme: citrate dehydratase [Homo sapiens], encoded by ACO2 (Q99798); located in mitochondrial lumen
   enzyme: aconitase [Aspergillus terreus], encoded by Aco (O74699); located in mitochondrial lumen
   enzyme: aconitate hydratase [Salmonella enterica], encoded by acnB (STM0158), acnA (STM1712)
   enzyme: citrate hydro-lyase [Escherichia coli], encoded by acnB (b0118); cofactors: a [4Fe-4S] iron-sulfur cluster; located in cytosol
   enzyme: citrate hydro-lyase (cis-aconitate-forming), gene not recorded (protein aconitase)
   enzyme: Cytoplasmic aconitate hydratase [Homo sapiens], encoded by ACO1 (P21399); located in cytosol
   enzyme: aconitase [Arabidopsis thaliana], encoded by ACO1 (At4g35830)
   enzyme: citrate hydro-lyase (cis-aconitate-forming) [Mycobacterium tuberculosis], encoded by acn (Rv1475c)
   enzyme: aconitate hydratase [Saccharomyces cerevisiae], encoded by ACO1 (YLR304C)
   enzyme: citrate hydro-lyase (cis-aconitate-forming) [Escherichia coli], encoded by acnA (b1276); cofactors: a [4Fe-4S] iron-sulfur cluster; located in cytosol
5. citrate + coenzyme A + ATP => (3S)-citryl-CoA + ADP + phosphate (EC 6.2.1.18)
   enzyme: citryl-CoA synthetase [Hydrogenobacter thermophilus], encoded by ccsB (Q75VW6) + ccsA (Q75VW8); activated by Mg2+ (allosteric)
6. (3S)-citryl-CoA <=> oxaloacetate + acetyl-CoA (EC 4.1.3.34)
   enzyme: citryl-coA lyase [Hydrogenobacter thermophilus], encoded by ccl (Q75VX1)
7. oxaloacetate + NADH + H+ <=> (S)-malate + NAD+ (EC 1.1.1.37)
   enzyme: malate dehydrogenase [Arabidopsis thaliana], encoded by AT5G09660 (At5g09660), AT1G53240 (At1g53240), AT2G22780 (At2g22780)
   enzyme: malate dehydrogenase (NAD-linked) [Methylobacterium extorquens], encoded by mdh (MexAM1_META1p1537)
   enzyme: malate dehydrogenase (NAD) [Arabidopsis thaliana], encoded by At3G47520 (At3g47520); located in chloroplast
   enzyme: malate dehydrogenase (NAD) [Medicago sativa], encoded by cMDH (O48905); located in cytosol
   enzyme: malate dehydrogenase [Sus scrofa], encoded by MDH1 (P11708)
   enzyme: malate dehydrogenase [Mytilus trossulus], encoded by cmdh (Q3S893)
   enzyme: malate dehydrogenase [Mycobacterium tuberculosis], encoded by mdh (Rv1240)
   enzyme: malate dehydrogenase [Homo sapiens], encoded by MDH1 (P40925)
   enzyme: malate dehydrogenase (NAD), gene not recorded
   enzyme: malate dehydrogenase [Triticum aestivum], encoded by cyMDH (A3KLL4); located in cytosol
   enzyme: malate dehydrogenase [Escherichia coli], encoded by mdh (b3236); located in membrane, cytosol
   enzyme: malate dehydrogenase, gene not recorded
   enzyme: malate dehydrogenase [Homo sapiens], encoded by MDH2 (P40926); located in mitochondrial lumen
8. (S)-malate <=> fumarate + H2O (EC 4.2.1.2)
   enzyme: fumarase [Helicobacter pylori], encoded by fumC (HP_1325)
   enzyme: fumarase B [Escherichia coli], encoded by fumB (b4122); inhibited by superoxide
   enzyme: fumarase [Escherichia coli], encoded by fumD (b1675), fumE (b2929); located in cytosol
   enzyme: fumarase, gene not recorded
   enzyme: fumarase [Arabidopsis thaliana], encoded by FUM2 (At5g50950); located in cytosol
   enzyme: fumarase [Ascaris suum], encoded by AY296131 (Q7Z1D9); inhibited by NAD+ (competitive), meso-tartrate (competitive), ATP (competitive)
   enzyme: fumarate hydratase [Homo sapiens], encoded by FH (P07954)
   enzyme: fumarase C [Escherichia coli], encoded by fumC (b1611); inhibited by citrate (competitive), tungstate (competitive); located in cytosol
   enzyme: fumarate hydratase, gene not recorded
   enzyme: fumarase A [Escherichia coli], encoded by fumA (b1612); cofactors: a [4Fe-4S] iron-sulfur cluster; inhibited by superoxide, 2-hydroxy-3-nitropropionate, Ag+, Cd2+, Zn2+, Hg2+
   enzyme: fumarase [Mycobacterium tuberculosis], encoded by fumC (Rv1098c)
9. a menaquinol [out] + fumarate <=> a menaquinone [out] + succinate (EC 1.3.5.1)
   enzyme: fumarate reductase [Escherichia coli], encoded by frdA (b4154) + frdB (b4153) + frdC (b4152) + frdD (b4151); cofactors: a [2Fe-2S] iron-sulfur cluster, a [3Fe-4S] iron-sulfur cluster, a [4Fe-4S] iron-sulfur cluster, FAD; inhibited by malonate (competitive), pentachlorophenol (competitive), a ubiquinol analogue (competitive), a 2-alkyl-dinitrophenol derivative (competitive), oxaloacetate, 2-n-heptyl-4-hydroxyquinoline-N-oxide (noncompetitive), a 2-alkyl-dinitrophenol derivative (noncompetitive); located in inner membrane (sensu Gram-negative Bacteria), cytosol
   enzyme: fumarate reductase [Helicobacter pylori], encoded by frdC (HP_0193) + frdA (HP_0192) + frdB (HP_0191)
10. succinate + coenzyme A + ATP <=> succinyl-CoA + ADP + phosphate (EC 6.2.1.5)
   enzyme: succinyl-CoA synthetase [Trypanosoma brucei], encoded by Tb927.3.2230 (Q582T6) + Tb10.6k15.3250 (Q38AM2)
   enzyme: succinyl-CoA ligase [Homo sapiens], encoded by SUCLA2 (Q9P2R7) + SUCLG1 (P53597)
   enzyme: succinate-CoA ligase, gene not recorded
   enzyme: succinyl-CoA synthetase, gene not recorded
   enzyme: succinyl-CoA synthetase [Trichomonas vaginalis], encoded by α-SCS2 (P53400) + β-SCS (Q03184); cofactors: Mg2+
   enzyme: succinyl-CoA synthetase [Escherichia coli], encoded by sucD (b0729) + sucC (b0728); cofactors: Mg2+; activated by ADP; located in cytosol
   enzyme: succinyl-CoA synthetase, gene not recorded; cofactors: Mg2+
   enzyme: succinyl-CoA synthetase (ADP-forming) [Advenella mimigardefordensis DPN7], encoded by sucD (B3TZD9) + sucC (B3TZD8); cofactors: Mn2+
   enzyme: Succinyl-CoA ligase [Mycobacterium tuberculosis], encoded by sucD (Rv0952) + sucC (Rv0951)
11. succinyl-CoA + CO2 + 2 reduced ferredoxin [iron-sulfur] cluster + H+ <=> 2-oxoglutarate + coenzyme A + 2 oxidized ferredoxin [iron-sulfur] cluster (EC 1.2.7.3)
   enzyme: 2-oxoglutarate:ferredoxin oxidoreductase [Sulfolobus tokodaii], encoded by ST2300 (P72578); cofactors: a [4Fe-4S] iron-sulfur cluster, thiamine diphosphate, Mg2+
   enzyme: 2-oxoglutarate:acceptor oxidoreductase [Helicobacter pylori], encoded by oorD (O25310) + oorA (O25311) + oorB (O25312) + oorC (O25313)
   enzyme: 2-oxoglutarate synthase [Methanococcus maripaludis], encoded by korD (Q6LWM2) + korG (Q6LXN4) + korB (Q6LXN3) + korA (Q6M1B3)
   enzyme: 2-oxoglutarate:ferredoxin oxidoreductase [Hydrogenobacter thermophilus], encoded by korA (Q9AJM0) + korB (Q9AJL9)
   enzyme: 2-oxoglutarate:ferredoxin oxidoreductase [Mycobacterium tuberculosis], encoded by korB (Rv2454c) + korA (Rv2455c); cofactors: thiamine diphosphate
   enzyme: 2-oxoglutarate:ferredoxin oxidoreductase, gene not recorded (protein α subunit + β subunit); cofactors: a [4Fe-4S] iron-sulfur cluster, thiamine diphosphate; inhibited by coenzyme A (competitive)
12. acetyl-CoA + CO2 + 2 reduced ferredoxin [iron-sulfur] cluster + H+ <=> pyruvate + coenzyme A + 2 oxidized ferredoxin [iron-sulfur] cluster (EC 1.2.7.1)
   enzyme: pyruvate:ferredoxin oxidoreductase [Sulfolobus tokodaii], encoded by ST2300 (P72578); cofactors: a [4Fe-4S] iron-sulfur cluster, thiamine diphosphate, Mg2+
   enzyme: pyruvate synthase [Methanothermobacter thermautotrophicus], encoded by porA (MTH_1739) + porB (MTH_1738) + porC (MTH_1740) + porD (MTH_1740.1); cofactors: a [4Fe-4S] iron-sulfur cluster
   enzyme: pyruvate:ferredoxin oxidoreductase, gene not recorded; cofactors: thiamine diphosphate
   enzyme: pyruvate synthase, gene not recorded
   enzyme: pyruvate:ferredoxin oxidoreductase, gene not recorded (protein α subunit + β subunit); cofactors: a [4Fe-4S] iron-sulfur cluster, thiamine diphosphate; inhibited by coenzyme A (competitive)
   enzyme: pyruvate-ferredoxin oxidoreductase, gene not recorded
   enzyme: pyruvate:ferredoxin oxidoreductase [Thermotoga maritima], encoded by porA (TM_0017) + porB (TM_0018) + porC (TM_0015) + porD (TM_0016); cofactors: a [2Fe-2S] iron-sulfur cluster, a [4Fe-4S] iron-sulfur cluster, thiamine diphosphate; inhibited by nitrite
   enzyme: pyruvate:ferredoxin oxidoreductase [Trichomonas vaginalis], encoded by pfoA (Q27088); cofactors: a [4Fe-4S] iron-sulfur cluster, thiamine diphosphate; inhibited by acetyl-CoA (competitive)
   enzyme: pyruvate synthase [Clostridium acetobutylicum], encoded by pfoA (Q97GY6); cofactors: thiamine diphosphate; inhibited by coenzyme A
   enzyme: pyruvate-ferredoxin oxidoreductase, gene not recorded (protein pyruvate-ferredoxin oxidoreductase subunit); cofactors: thiamine, an iron-sulfur cluster
   enzyme: pyruvate:ferredoxin oxidoreductase [Hydrogenobacter thermophilus], encoded by porA (Q9LBF9) + porB (Q9LBF8) + porG (Q9LBF7) + porD (Q9LBG0)
   enzyme: pyruvate ferredoxin oxidoreductase, gene not recorded (protein pyruvate ferredoxin oxidoreductase α subunit + pyruvate ferredoxin oxidoreductase β subunit + pyruvate ferredoxin oxidoreductase δ subunit + pyruvate ferredoxin oxidoreductase γ subunit)
   enzyme: pyruvate:ferredoxin oxidoreductase, gene not recorded
   enzyme: pyruvate synthase [Pyrococcus furiosus], encoded by porG, porD, porB, porA
   enzyme: pyruvate synthase [Hydrogenobacter thermophilus], encoded by porE
   enzyme: pyruvate synthase [Methanococcus maripaludis], encoded by porD, porC, porB, porA
   enzyme: pyruvate synthase [Chlamydomonas reinhardtii], encoded by PFR1
   follows step 6

Genes (59): cfiB, cfiA, icd, acn, acnA, ACO1, acnB, ACO2, Aco, ccsB, ccsA, ccl, AT5G09660, mdh, At3G47520, cMDH, MDH1, cmdh, AT1G53240, cyMDH, AT2G22780, MDH2, fumC, fumB, fumD, FUM2, AY296131, FH, fumE, fumA, frdA, frdB, frdC, frdD, Tb927.3.2230, Tb10.6k15.3250, SUCLA2, SUCLG1, α-SCS2, β-SCS, sucD, sucC, ST2300, oorD, oorA, oorB, oorC, korD, korG, korB, korA, porA, porB, porC, porD, pfoA, porG, porE, PFR1

The pathway described above is: reductive TCA cycle II

Identifier: PWY-5392
Synonyms: reductive tricarboxylic acid cycle; reductive tricarboxylic acid pathway; reductive citric acid cycle; reverse citric acid cycle; carbon fixation; CO2 fixation; reductive carboxylic acid cycle
Pathway class: Reductive TCA Cycles
Expected taxonomic range: Aquificae
Key reactions: citryl-coA lyase; citryl-CoA synthetase
